Organism: Chlorobium phaeobacteroides (strain DSM 266 / SMG 266 / 2430)

Sub-pathway: L-isoleucine from 2-oxobutanoate
Step 2 of 4: Ketol-acid reductoisomerase (NADP(+)), gene ilvC (Cpha266_0851), UniProt A1BES5, EC 1.1.1.86
  (2R)-2,3-dihydroxy-3-methylbutanoate + NADP(+) = (2S)-2-acetolactate + NADPH + H(+) [RHEA:22068]
  (2R,3R)-2,3-dihydroxy-3-methylpentanoate + NADP(+) = (S)-2-ethyl-2-hydroxy-3-oxobutanoate + NADPH + H(+) [RHEA:13493]
  Cofactors: Mg(2+)
  Function: Involved in the biosynthesis of branched-chain amino acids (BCAA). Catalyzes an alkyl-migration followed by a ketol-acid reduction of (S)-2-acetolactate (S2AL) to yield (R)-2,3-dihydroxy-isovalerate. In the isomerase reaction, S2AL is rearranged via a Mg-dependent methyl migration to produce 3-hydroxy-3-methyl-2-ketobutyrate (HMKB). In the reductase reaction, this 2-ketoacid undergoes a metal-dependent reduction by NADPH to yield (R)-2,3-dihydroxy-isovalerate.
  Evidence for the pathway: by sequence model
Step 3 of 4: Dihydroxy-acid dehydratase, gene ilvD (Cpha266_0854), UniProt A1BES8, EC 4.2.1.9
  (2R)-2,3-dihydroxy-3-methylbutanoate => 3-methyl-2-oxobutanoate + H2O [RHEA:24809]
  (2R,3R)-2,3-dihydroxy-3-methylpentanoate => (S)-3-methyl-2-oxopentanoate + H2O [RHEA:27694]
  Cofactors: [2Fe-2S] cluster, Mg(2+)
  Evidence for the pathway: by sequence model

Pathway: L-isoleucine biosynthesis (amino-acid biosynthesis) in Chlorobium phaeobacteroides (strain DSM 266 / SMG 266 / 2430).
